MMP14 (matrix metallopeptidase 14 (membrane-inserted))
Signalling relations curated in SPIKE. Organism: Homo sapiens.

Member of: MMPs (family)
Upstream: CCL2 activates (+) MMP14 by indirect [G?lvez 2005, PMID 15516694]
Upstream: NFkB activates (+) MMP14 by transcription regulation [Han 2001, PMID 11112697]
Upstream: GNRHR activates (+) MMP14 [Lamari 2006, PMID 17201186]
Downstream: MMP14 activates (+) MMP2 [Sounni 2002, PMID 11857380]
Downstream: MMP14 inhibits (-) PTK7 by protein degradation [Golubkov 2010, PMID 20837484]
Interacts with: C1QBP (IP) [PMID 12220632, 16713569]; TIMP2 [PMID 9724659]; ADI1 (Y2H) [PMID 14718544, 17145710]; ACTB [PMID 18164686]; BCAR1 [PMID 18164686]